YARS1 (Homo sapiens): relations recorded in HumanCyc
These relations were computed from reaction records, so a cited paper may support only one of the underlying steps.

YARS1 catalyses a step that follows the step catalysed by IYD [PMID 25395621]; PAH [PMID 3298976, 8889590, 9642259, 14671330, 16429158]; SLC3A2; SLC7A5.
YARS1 catalyses a step that precedes the step catalysed by AK1; AK2 [PMID 5484814, 6182143, 14671330, 16429158]; AK3; AK4; AK5 [PMID 10215863]; AK7; AK8; AMPD1 [PMID 1429593, 9857047, 14671330, 16429158]; AMPD2 [PMID 1429593, 7646062, 9857047, 14671330, 15646034, 16429158]; AMPD3 [PMID 1429593, 9857047, 14671330, 16429158]; NT5C1A [PMID 8967393, 11133996]; NT5C1B [PMID 11690631, 12750059, 14671330, 16429158]; NT5C2; NT5C3A; NT5E.